Streptidine 6-phosphate (cpd00825) in ModelSEED biochemistry

formula C8H19N6O7P, charge 0, mass 343.0; SMILES NC(=[NH2+])N[C@@H]1[C@@H](O)[C@H]([NH+]=C(N)N)[C@@H](O)[C@H](O)[C@H]1OP(=O)([O-])[O-]; InChIKey UUUGVWGQJIFFRM-FUHDGFEASA-N

Synonyms: (1S,2R,3S,4S,5R,6S)-2,4-bis{[amino(iminio)methyl]amino}-3,5,6-trihydroxycyclohexyl phosphate; [amino-[3-(amino-ammoniumylidene-methyl)amino-2,4,5-trihydroxy- 6-phosphonooxy-cyclohexyl]amino-methylene]ammonium; [amino-[3-(amino-ammoniumylidene-methyl)amino-2,4,5-trihydroxy- 6-phosphooxy-cyclohexyl]amino-methylene]ammonium; streptidine 6-phosphate dianion

KEGG C01121; MetaCyc STREPTIDINE-6-PHOSPHATE; ChEBI 60106

Formed in:
- L-Arginine + N1-Amidinostreptamine 6-phosphate <=> Ornithine + H+ + Streptidine 6-phosphate (rxn03836)
- L-Arginine + 1D-1-Guanidino-3-amino-1,3-dideoxy-scyllo-inositol 6-phosphate <=> Ornithine + Streptidine 6-phosphate (rxn39506)
Consumed in:
- Streptidine 6-phosphate + dTDP-L-dihydrostreptose <=> H+ + dTDP + O-1,4-alpha-L-Dihydrostreptosyl-streptidine 6-phosphate (rxn02947, EC 2.4.2.27)
- Ornithine + Streptidine 6-phosphate => L-Arginine + N-Amidino-scyllo-inosamine 4-phosphate (rxn03803)
- Streptidine 6-phosphate + dTDP-L-dihydrostreptose <=> H+ + dTDP + O-1,4-alpha-L-Dihydrostreptosyl-streptidine 6-phosphate (rxn49621)